# NCSTN
Organism: Homo sapiens
Identifier: Q92542
Protein name: Nicastrin

Regulation collected from pathway and interaction resources:
1. PSEN1 (Presenilin-1) activates NCSTN [CellTalkDB, EMBRACE, Fantom5, HINT, HPMR, HPRD, IntAct, Ramilowski2015, SPIKE, STRING, Wang, connectomeDB2020, iTALK; PMID 10993067, 12603837, 16641999, 18201567, 26280335, 26623517, 28351972, 29611543, 30559186, 30598546, 30630874, 33373587, 36272978, 37759382, 38349793, 13, 17145710]
2. APH1A (Gamma-secretase subunit APH-1A) activates NCSTN [BioGRID, HINT, HPRD, IntAct, SIGNOR, SPIKE, Wang; PMID 12857757, 12297508, 18201567, 19376115, 26280335, 26623517, 30598546, 30630874, 33373587, 36272978, 37759382, 38349793]
3. APP (Amyloid-beta precursor protein) acts on NCSTN [CancerCellMap, CellTalkDB, EMBRACE, Fantom5, HINT, HPRD, Ramilowski2015, connectomeDB2020, iTALK; PMID 12011466, 10993067, 30630874]
4. APH1B (Gamma-secretase subunit APH-1B) activates NCSTN [HPRD, SIGNOR, Wang; PMID 12297508, 12857757]
5. ABL1 (Tyrosine-protein kinase ABL1) acts on NCSTN [HPRD, PhosphoPoint; PMID 12021275]
6. SGK1 (Serine/threonine-protein kinase Sgk1) inhibits NCSTN [PhosphoSite, SIGNOR, iPTMnet; PMID 22590650]
7. hsa-miR-16 targets the mRNA of NCSTN [miRTarBase; PMID 26440600]
8. hsa-miR-186 targets the mRNA of NCSTN [miRTarBase; PMID 25100943]
9. hsa-miR-24-3p targets the mRNA of NCSTN [miRTarBase; PMID 25100943]
10. hsa-miR-455-5p targets the mRNA of NCSTN [miRTarBase; PMID 25100943]
11. Small molecules without a cited paper, each acts on NCSTN: 121513889 [CancerDrugsDB]
12. Phosphorylation at Ser437 by SGK1 [PhosphoSite, SIGNOR; PMID 22590650]
13. Binding partners, no direction known: PSENEN [HINT, HPRD, IntAct, SPIKE, Wang; PMID 15322109, 16641999, 18201567, 26280335, 26623517, 30598546, 30630874, 33373587, 36272978, 37759382, 38349793, 12198112, 17145710]; TMED10 [HPRD, IntAct, SPIKE; PMID 16641999, 17145710]

Intercellular roles and location: adhesion, cell adhesion, cell surface, extracellular, intracellular, plasma membrane, plasma membrane transmembrane, receptor, transmembrane, transmembrane predicted
SIGNOR pathways: Alzheimer
NetPath pathways: Notch
SignaLink pathways: Notch; Receptor tyrosine kinase